Pathway: carnitine metabolism
Organism: Salmonella heidelberg (strain SL476)

Class: Amine and polyamine metabolism

Member: Crotonobetainyl-CoA reductase, gene caiA (SeHA_C0077), UniProt B4TIH2, EC 1.3.8.13
  4-(trimethylamino)butanoyl-CoA + oxidized [electron-transfer flavoprotein] + H(+) = crotonobetainyl-CoA + reduced [electron-transfer flavoprotein] [RHEA:51584]
  Cofactors: FAD
  Location: Cytoplasm
  Evidence for the pathway: by sequence model
Member: Crotonobetaine/carnitine--CoA ligase, gene caiC (SeHA_C0075), UniProt B4TIH0, EC 6.2.1.48
  4-(trimethylamino)butanoate + ATP + CoA = 4-(trimethylamino)butanoyl-CoA + AMP + diphosphate [RHEA:55960]
  crotonobetaine + ATP + CoA = crotonobetainyl-CoA + AMP + diphosphate [RHEA:30079]
  (R)-carnitine + ATP + CoA = (R)-carnitinyl-CoA + AMP + diphosphate [RHEA:28514]
  Function: Catalyzes the transfer of CoA to carnitine, generating the initial carnitinyl-CoA needed for the CaiB reaction cycle. Also has activity toward crotonobetaine and gamma-butyrobetaine.
  Evidence for the pathway: by sequence model
Member: Carnitinyl-CoA dehydratase, gene caiD (SeHA_C0074), UniProt B4TIG9, EC 4.2.1.149
  (R)-carnitinyl-CoA = crotonobetainyl-CoA + H2O [RHEA:28338]
  Evidence for the pathway: by sequence model
Member: Carnitine operon protein CaiE, gene caiE (SeHA_C0073), UniProt B4TIG8
  Function: Overproduction of CaiE stimulates the activity of CaiB and CaiD.
  Evidence for the pathway: by sequence model
Member: L-carnitine/gamma-butyrobetaine antiporter, gene caiT (SeHA_C0078), UniProt B4TIH3
  4-(trimethylamino)butanoate(in) + (R)-carnitine(out) = 4-(trimethylamino)butanoate(out) + (R)-carnitine(in) [RHEA:29427]
  Location: Cell inner membrane; Multi-pass membrane protein
  Function: Catalyzes the exchange of L-carnitine for gamma-butyrobetaine.
  Evidence for the pathway: by sequence model
